Schematic illustration of the cathepsin-related immune responses in periodontitis linking to the diseases within the whole body
Involvement of Cathepsins in Innate and Adaptive Immune Responses in Periodontitis. Xu Yan, et al. Evid Based Complement Alternat Med. 2020;2020:4517587. PMC7150685, F1

A schematic illustration of the cathepsin-related immune responses in periodontitis linking to the diseases within the whole body. In the bacteria (components)-stimulated cells, cathepsin B involves in activation of TLR signaling to produce IL-1β, TNF-α, and amyloid (A) β, and cathepsin S involves in maturation of MHC class II for driving CD4+ (helper) T cells to produce IFN-γ (Th1) and IL-17 (Th17). Cathepsin K involves in activation of the TLR/autophagy pathway to produce type I interferon (IFN). The periodontitis cathepsin-related proinflammatory mediators involve in systemic diseases and Alzheimer's disease via the circulation.
